L-methionine biosynthesis via de novo pathway in Bacillus cereus (strain AH187)

Class: Amino-acid biosynthesis

Sub-pathway: L-methionine from L-homocysteine (MetE route)
Step 1 of 1: 5-methyltetrahydropteroyltriglutamate--homocysteine methyltransferase, gene metE (BCAH187_A4127), UniProt B7HMX7, EC 2.1.1.14
  5-methyltetrahydropteroyltri-L-glutamate + L-homocysteine = tetrahydropteroyltri-L-glutamate + L-methionine [RHEA:21196]
  Cofactors: Zn(2+)
  Evidence for the pathway: by sequence model

Sub-pathway: O-acetyl-L-homoserine from L-homoserine
Step 1 of 1: Homoserine O-acetyltransferase, gene metAA (BCAH187_A5584), UniProt B7HYG6, EC 2.3.1.31
  L-homoserine + acetyl-CoA = O-acetyl-L-homoserine + CoA [RHEA:13701]
  Location: Cytoplasm
  Function: Transfers an acetyl group from acetyl-CoA to L-homoserine, forming acetyl-L-homoserine.
  Evidence for the pathway: by sequence model
